Reaction: beta-D-galactose (MNXM112) + 4-cyanophenol (MNXM37403) = 4-Cyanophenyl-beta-D-galactopyranoside (MNXM166344) + H2O (WATER)
Not balanced or not checked.

The same reaction in each source database:
- SABIO-RK: H2O + 4-Cyanophenyl-beta-D-galactopyranoside = beta-D-Galactose + 4-Cyanophenol

Names: beta-galactosidase
EC numbers: 3.2.1.23 (beta-galactosidase)
Source identifiers: SABIO-RK 10427
MetaNetX MNXR129708
